cob(II)yrinate a,c-diamide biosynthesis II (late cobalt incorporation)

Source: MetaCyc pathway diagram

Processes:
1. uroporphyrinogen-III + SAM => H+ + precorrin-1 + SAH
   catalysed by: YKR069W; CorA; CysG; CobA (inhibited by uroporphyrinogen-III)
2. precorrin-1 + SAM => SAH + precorrin-2
   catalysed by: CysG; CobA (inhibited by SAH); CorA; YKR069W
3. SAM + precorrin-2 => precorrin-3A + SAH + H+
   catalysed by: CobI
4. H+ + precorrin-3A + NADH + O2 => NAD+ + precorrin-3B + H2O
   catalysed by: CobG; CobZ
5. SAM + precorrin-3B => precorrin-4 + 2 H+ + SAH
   catalysed by: CobJ
6. SAM + precorrin-4 => SAH + precorrin-5 + H+
   catalysed by: CobM
7. SAM + precorrin-5 + H2O => precorrin-6A + SAH + 2 H+ + acetate
   catalysed by: CobF
8. H+ + NADPH + precorrin-6A <=> NADP+ + precorrin-6B
   catalysed by: CobK
9. precorrin-6B + SAM + H+ => SAH + precorrin-7 + CO2
   catalysed by: CobL
10. precorrin-7 + SAM => SAH + 2 H+ + precorrin-8x
   catalysed by: CobL
11. precorrin-8x + H+ <=> hydrogenobyrinate
   catalysed by: CobH (inhibited by hydrogenobyrinate)
12. 2 ATP + 2 gln + 2 H2O + hydrogenobyrinate => 2 phosphate + 2 H+ + 2 ADP + 2 glu + hydrogenobyrinate a,c-diamide
   catalysed by: CobB
13. ATP + Co2+ + hydrogenobyrinate a,c-diamide + H2O => ADP + 3 H+ + cob(II)yrinate a,c-diamide + phosphate
   catalysed by: cobaltochelatase (CobS, CobN, CobT) (needs or is activated by Mg2+) (inhibited by diphosphate, Zn2+, N-ethylmaleimide, Cu2+, Ni2+, adenosine 5'[β,γ-methylene]triphosphate, Fe2+, ADP, adenylyl-imidodiphosphate, AMP)

Identifier: PWY-7376
